ubiquinol-7 biosynthesis (late decarboxylation)

Source: MetaCyc pathway diagram

Processes:
1. 4-hydroxybenzoate + all-trans-heptaprenyl diphosphate => diphosphate + 3-heptaprenyl-4-hydroxybenzoate
2. NADPH + O2 + 3-heptaprenyl-4-hydroxybenzoate + H+ => 3,4-dihydroxy-5-all-trans-heptaprenylbenzoate + NADP+ + H2O
3. 3,4-dihydroxy-5-all-trans-heptaprenylbenzoate + SAM => SAH + 3-methoxy-4-hydroxy-5-all-trans-heptaprenylbenzoate + H+
4. 3-methoxy-4-hydroxy-5-all-trans-heptaprenylbenzoate + H+ => CO2 + 2-methoxy-6-(all-trans-heptaprenyl)phenol
5. 2-methoxy-6-(all-trans-heptaprenyl)phenol + H+ + O2 + NADPH => 2-methoxy-6-all trans-heptaprenyl-1,4-benzoquinol + NADP+ + H2O
6. SAM + 2-methoxy-6-all trans-heptaprenyl-1,4-benzoquinol => H+ + 6-methoxy-3-methyl-2-all-trans-heptaprenyl-1,4-benzoquinol + SAH
7. 6-methoxy-3-methyl-2-all-trans-heptaprenyl-1,4-benzoquinol + O2 + A(H2) => H2O + A + 3-demethylubiquinol-7
8. SAM + 3-demethylubiquinol-7 => ubiquinol-7 + SAH + H+

Identifier: PWY-5873
